Schematic diagram depicting modulation of the FGF signaling cascade by different isoforms of hSEF
Interleukin-17 receptor D (Sef) is a multi-functional regulator of cell signaling. Shivangi Pande, et al. Cell Commun Signal. 2021;19:6. PMC7805053, Fig. 2

Schematic diagram depicting modulation of the FGF signaling cascade by different isoforms of hSEF. The transmembrane form of Sef (hSEF-a), physically associates with FGFR1 and FGFR2 to restrict FGFR kinase activation and subsequent FRS2α phosphorylation upon FGF stimulation. By inhibiting FGFR mediated FRS2α tyrosine phosphorylation as well as subsequent adaptor protein activation, the ERK and AKT pathways are attenuated. hSEF-a is also reported to bind to the MEK-ERK complex without inhibiting activation of its components, but impedes dissociation and nuclear translocation of ERK and thus activation of its downstream targets. Conversely, the cytosolic hSef-b isoform specifically restricts ERK phosphorylation. hSef-a also regulates the activation of the p38 MAPK pathway in a cell type specific manner; and promotes the activation of the JNK pathway by associating with TAK1. The cytosolic hSef-S isoform regulates cellular proliferation through an undefined mechanism

Automatic matches of the figure's words to Homo sapiens gene names (unchecked): FGF1, FGF7, FGF8, FGF10, FGF11, FGF12, FGF13, FGF14, FGF23, FGF18, FGF20, FGF22, FGF2, FGF3, FGF4, FGF5, FGF6, FGF9, FGF17, FGF16, FGF19, FGF21, FRS2, MAP3K7CL, NR2C2, AK1, MAP2K1, MAP2K2, MAPK8, MAPK9, MAPK10, MAPK14, MAPK11, MAPK13, MAPK12, MAPK3, MAPK1, AKT2, AKT3, AKT1, FGFR4, FGFRL1, FGFR1, FGFR3, FGFR2
